MNXR168055: [acyl-carrier-protein] S-acetyltransferase

Reaction: acetyl-[ACP] + CoA = holo-[ACP] + acetyl-CoA
Not balanced or not checked.
Compounds:
- acetyl-[ACP] (MNXM1091235; rheaG:9621)
- CoA (MNXM727276; chebi:57287), C21H32N7O16P3S, charge -4, SMILES CC(C)(COP(=O)([O-])OP(=O)([O-])OC[C@H]1O[C@@H](N2C=NC3=C2N=CN=C3N)[C@H](O)[C@@H]1OP(=O)([O-])[O-])[C@@H](O)C(=O)NCCC(=O)NCCS
- holo-[ACP] (MNXM1091285; rheaG:9685)
- acetyl-CoA (MNXM1104266; chebi:57288), C23H34N7O17P3S, charge -4, SMILES CC(=O)SCCNC(=O)CCNC(=O)[C@H](O)C(C)(C)COP(=O)([O-])OP(=O)([O-])OC[C@H]1O[C@@H](N2C=NC3=C2N=CN=C3N)[C@H](O)[C@@H]1OP(=O)([O-])[O-]
EC numbers: 2.3.1.38 ([acyl-carrier-protein] S-acetyltransferase)

The same reaction in each source database:
- Rhea 41788: holo-[ACP] + acetyl-CoA = acetyl-[ACP] + CoA
